EC 7.2.2.9: P-type Cu2+ transporter (BRENDA) (part 5 of 5)

Protein in Aquifex aeolicus: ctrA3 (O67203), ctrA2 (O67432) [Chintalapati 2008]
Natural substrates and products in Aquifex aeolicus: ATP + H2O + Cu2+/in -> ADP + phosphate + Cu2+/out [Chintalapati 2008]
Substrates and products in Aquifex aeolicus: ATP + H2O + Cu2+/in -> ADP + phosphate + Cu2+/out (cloning, expression and structural characterization of copper-transporting ATPase CtrA2) [Chintalapati 2008]; ATP + H2O + Cu2+/in -> ADP + phosphate + Cu2+/out (cloning, expression and structural characterization of copper-transporting ATPase CtrA3) [Chintalapati 2008]
Metals and ions in Aquifex aeolicus: Ag+ (purified CtrA2 protein, stimulation twice as efficient as by Cu2+) [Chintalapati 2008]; Ag+ (purified CtrA3 protein, stimulation twice as efficient as by Cu2+) [Chintalapati 2008]; Co2+ (activity slightly above background as measured in the absence of any such ion) [Chintalapati 2008]; Cu2+ (purified CtrA2 protein, stimulated by Cu2+ in the presence of DTT, not stimulated by Cu2+) [Chintalapati 2008]; Cu2+ (purified CtrA3 protein, stimulated by Cu2+, no stimulation by Cu2+ in the presence of DTT) [Chintalapati 2008]; Mg2+ (activity slightly above background as measured in the absence of any such ion) [Chintalapati 2008]; Ni2+ (activity slightly above background as measured in the absence of any such ion) [Chintalapati 2008]; Zn2+ (activity slightly above background as measured in the absence of any such ion) [Chintalapati 2008]
Activators (+) in Aquifex aeolicus: cysteine (stimulated by, optimum concentration of 15 mM for CtrA3) [Chintalapati 2008]; cysteine (stimulated by, optimum concentration of 20 mM) [Chintalapati 2008]; activity depends on addition of extraneous lipid, similar effects for polar lipids of Escherichia coli, phosphatidylcholine of Glycine max, total extract of Aquifex aeolicus lipids and for the synthetic lipid 1,2-dipalmitoyl-sn-glycero-3-phosphocholine [Chintalapati 2008]; NaCl (activity stimulated by, plateau at 400 mM) [Chintalapati 2008]; NaCl (CtrA2 and CtrA3, stimulated by, plateau at 400 mM) [Chintalapati 2008]
Inhibitors (-) in Aquifex aeolicus: thiol (activity of CtrA3 decreased at concentrations of 20 mM and above) [Chintalapati 2008]
Specific activity in Aquifex aeolicus: CtrA2 protein shown to have a CPC metal-binding sequence in TM6 and a CxxC metal-binding N-terminal domain, substrate ion-induced activity on lipids, pH, temperature, ionic strength and thiols tested, CtrA2 protein activated by Ag+ and Cu2+, transport of reduced copper ion [Chintalapati 2008]; CtrA3 protein has a CPH metal-binding motif in TM6 and a histidine-rich N-terminal metal-binding domain substrate ion-induced activity on lipids, pH, temperature, ionic strength and thiols, eight membrane-spanning alpha-helices per monomer determined by structural analysis, arrangement of the six central helices surrounding the ion-binding site in the membrane conserved, sequence alignment and fitting of domains to the projection map [Chintalapati 2008]
Localisation in Aquifex aeolicus: membrane [Chintalapati 2008]
Molecular weight in Aquifex aeolicus: 75000 Da (CtrA3 protein, SDS-PAGE) [Chintalapati 2008]; 80000 Da (SDS-PAGE) [Chintalapati 2008]
pH optimum in Aquifex aeolicus: 7 (activity of CtrA3 stimulated by Cu2+) [Chintalapati 2008]; 7 (CtrA2 protein stimulated by Ag+) [Chintalapati 2008]
pH range in Aquifex aeolicus: 5-9 (ATPase activities stimulated by Ag+) [Chintalapati 2008]; 5-9 (ATPase activities stimulated by Cu2+ measured at different pH values) [Chintalapati 2008]
Temperature optimum in Aquifex aeolicus: 75 °C (thermophilic protein, activity maximum at) [Chintalapati 2008]
Temperature range in Aquifex aeolicus: 20-90 °C (maximum at 75°C, decreased to between 50% and 70% of this value at 90°C, significantly active down to 50°C) [Chintalapati 2008]; 20-90 °C (maximum at 75°C, shown to be decreased to between 50% and 70% of this value at 90°C, shown to be completely inactive at 50°C or below) [Chintalapati 2008]
Crystal structure in Aquifex aeolicus: electron cryomicroscopy of two-dimensional crystals, projection map at 7 A resolution with density peaks [Chintalapati 2008]
Cloning in Aquifex aeolicus: expression in Escherichia coli [Chintalapati 2008]
Purification in Aquifex aeolicus: gel filtration [Chintalapati 2008]
Names used in Aquifex aeolicus: CtrA2 protein [Chintalapati 2008]; CtrA3 protein [Chintalapati 2008]

Protein in Drosophila melanogaster: ATP7 (Q9VYT4) [Burke 2008, Southon 2010]
Natural substrates and products in Drosophila melanogaster: ATP + H2O + Cu2+/in -> ADP + phosphate + Cu2+/out [Burke 2008]
Substrates and products in Drosophila melanogaster: ATP + H2O + Cu2+/in -> ADP + phosphate + Cu2+/out (neuronal and copper-inducible expression of DmATP7 reporter gene, role for DmATP7 in export of copper from midgut cells and for copper transport in neuronal tissues) [Burke 2008]
Specific activity in Drosophila melanogaster: enhancer element with sufficient regulatory information to rescue DmATP7 mutant flies to adulthood, regulation of DmATP7 expression shown to be not used to limit copper absorption in toxic copper conditions, functional role for copper transport in neuronal tissues indicated, role for export of copper from midgut cells supported by localization studies [Burke 2008]
Function in Drosophila melanogaster: physiological function (the enzyme is able to transport copper to the cupro-enzyme tyrosinase, and under elevated copper conditions, it is able to traffic towards the plasma membrane and efflux copper) [Southon 2010]
Localisation in Drosophila melanogaster: membrane (at or proximal to basolateral plasma membrane of midgut cells) [Burke 2008]; Golgi apparatus [Southon 2010]; membrane (basolateral membrane of both the midgut and the Malpighian tubules. The enzyme translocates towards the basolateral membrane when exposed to elevated copper) [Southon 2010]
Source tissue in Drosophila melanogaster: midgut (larval stage, copper-inducible) [Burke 2008]; neuron (main neurons of leg, wing margin, labellum, maxillary palps and third antennal segment) [Burke 2008]; ML-DmBG3-c2 cell [Southon 2010]; SCHNEIDER-2 cell [Southon 2010]
Subunits in Drosophila melanogaster: x * 150000, SDS-PAGE [Southon 2010]
Molecular weight in Drosophila melanogaster: 150000 Da (x * 150000, SDS-PAGE) [Southon 2010]
Cloning in Drosophila melanogaster: Drosophila transformation vector pW8 used, generation of transgenic lines and construction of a EYFP-DmATP7 fusion protein for localization studies described [Burke 2008]; expressed in Madin-Darby canine kidney cells [Southon 2010]
Names used in Drosophila melanogaster: ATP7 [Burke 2008, Southon 2010]; copper-transporting PIB-type ATPase [Southon 2010]

Protein in Archaeoglobus fulgidus: copB (O30085) [Jayakanthan 2012, Mana-Capelli 2003]
Natural substrates and products in Archaeoglobus fulgidus: ATP + H2O + Cu2+/in -> ADP + phosphate + Cu2+/out [Jayakanthan 2012]; ATP + H2O + Cu2+in -> ADP + phosphate + Cu2+out (CopB drives the efflux of Cu2+ from the cell) [Mana-Capelli 2003]
Substrates and products in Archaeoglobus fulgidus: ATP + H2O + Cu2+in -> ADP + phosphate + Cu2+out (the presence of the His residue in the putative transmembrane metal binding site of CopB determines a selectivity for this enzyme that is different for that observed in Cu+/Ag+-ATPases carrying a Cys-Pro-Cys sequence) [Mana-Capelli 2003]
Metals and ions in Archaeoglobus fulgidus: Ag+ (partially activated by Ag+, 55%, of the activation compared to Cu2+) [Mana-Capelli 2003]; Cu+ (partially activated by Cu+, 22% of the activation compared to Cu2+) [Mana-Capelli 2003]; Cu2+ (activated by Cu2+ with high apparent affinity (K1/2 = 0.00028 mM)) [Mana-Capelli 2003]; CopB and its homologs are distinguished by a metal binding sequence Cys-Pro-His in their sixth transmembrane segment and a His-rich N-terminal metal binding domain [Mana-Capelli 2003]
Function in Archaeoglobus fulgidus: physiological function (CopB drives the efflux of Cu2+ from the cell) [Mana-Capelli 2003]
Variants in Archaeoglobus fulgidus: delM1-M54 (a truncated CopB lacking the first 54 amino acids is constructed to characterize the N-terminal metal binding domain. This enzyme shows reduced ATPase activity (50% of wild type) but no changes in metal selectivity, ATP dependence, or phosphorylation levels) [Mana-Capelli 2003]
Temperature optimum in Archaeoglobus fulgidus: 55 °C (assay at) [Mana-Capelli 2003]
Crystal structure in Archaeoglobus fulgidus: crystallization and structure determination of the the apo- and phosphate-bound ATP-binding domain, hanging drop vapour diffusion method [Jayakanthan 2012]
Cloning in Archaeoglobus fulgidus: expression of the ATP-binding domain in Escherichia coli [Jayakanthan 2012]; expression in Escherichia coli [Mana-Capelli 2003]
Purification in Archaeoglobus fulgidus: recombinant ATP-binding domain [Jayakanthan 2012]
Names used in Archaeoglobus fulgidus: CopB [Jayakanthan 2012]; CopB (the enzyme is a member of the P1B-3-subgroup with a Cys-Pro-His sequence in H6 and 17 His residues within the first 51 amino acids) [Mana-Capelli 2003]; Cu2+-ATPase [Mana-Capelli 2003]

Protein in Saccharolobus solfataricus: SSO2896 (Q97UU7) [Völlmecke 2009, Deigweiher 2004]; SSO2896 (Q97UU7) (CopB) [Lübben 2007]
Substrates and products in Saccharolobus solfataricus: study of the mechanism of ATP hydrolysis of a shortened variant of the heavy metal-translocating P-type ATPase CopB. Stoichiometric high-affinity binding of one nucleotide to the protein is demonstrated. The phosphate groups are not involved in nucleotide binding. A model of the hydrolytic mechanism is suggested [Völlmecke 2009]
Metals and ions in Saccharolobus solfataricus: Mg2+ (not necessary for nucleotide association but essential for the phosphatase activity) [Völlmecke 2009]; Ag+ (stimulates) [Deigweiher 2004]; Cu2+ (CopB-B has heavy metal stimulated phosphatase activity, which is half maximal in the presence of 80 microM Cu2+) [Deigweiher 2004]; no stimulation by Cu+ [Deigweiher 2004]; Zn2+ (stimulates) [Deigweiher 2004]
Localisation in Saccharolobus solfataricus: membrane (integral membrane protein) [Deigweiher 2004]
Crystal structure in Saccharolobus solfataricus: hangimg drop vapour diffusion method, 3D crystals of CopB-B, the 29 kDa catalytic ATP binding/phosphorylation domain are produced, which diffracted to a resolution of 2.2 A [Deigweiher 2004]; crystallization trials are performed at 18 °C by vapor diffusion using the hanging-drop technique, crystal structure of the catalytic fragment of a Sulfolobus solfataricus P-type ATPase, CopB-B, is determined with a 2.6 A resolution.In CopB-B crystals, a bound sulfate anion is identified at the phosphate-binding location. In solution state bound phosphate can be readily displaced by orthovanadate at submillimolar concentration as well as by sulfate at millimolar concentration. It is possible to assign the structure of the sulfate-bound phosphorylation domain of CopB-B to a state related to an enzyme/phosphate intermediate state of the catalytic cycle [Lübben 2007]
Cloning in Saccharolobus solfataricus: expression of three different soluble domains of the protein (CopB-A (phosphatase domain), CopB-B, and CopB-C) in Escherichia coli [Deigweiher 2004]; the catalytic fragment CopB-B is expressed in Escherichia coli [Lübben 2007]
Purification in Saccharolobus solfataricus: purification of three different soluble domains of the protein (CopB-A), CopB-B (ATP binding/phosphorylation domain), and CopB-C (cation binding domain) [Deigweiher 2004]
Names used in Saccharolobus solfataricus: CopV [Völlmecke 2009]; CopB [Deigweiher 2004, Lübben 2007]; copper transporting ATPase [Deigweiher 2004]; CPx-ATPase [Lübben 2007]

Protein in Cricetulus griseus: gene ATP7A [Veldhuis 2009b]
Natural substrates and products in Cricetulus griseus: ATP + H2O + Cu2+/in -> ADP + phosphate + Cu2+/out (copper stimulates both trafficking and phosphorylation of ATP7A) [Veldhuis 2009b]
Substrates and products in Cricetulus griseus: ATP + H2O + Cu2+/in -> ADP + phosphate + Cu2+/out [Veldhuis 2009b]
Metals and ions in Cricetulus griseus: Cu2+ (copper stimulates both trafficking and phosphorylation of ATP7A) [Veldhuis 2009b]
Function in Cricetulus griseus: specific serine residues in ATP7A regulates its sub-cellular localization and hence function and will facilitate identification of the kinases and signaling pathways involved in regulating this pivotal copper transporter [Veldhuis 2009b]
Localisation in Cricetulus griseus: Golgi membrane [Veldhuis 2009b]
Source tissue in Cricetulus griseus: CHO-CUR3 cell [Veldhuis 2009b]; CHO-K1 cell [Veldhuis 2009b]
Post-translational modification in Cricetulus griseus: phosphoprotein (copper stimulates both trafficking and phosphorylation of ATP7A, identification of eight in vivo phosphorylation sites in the hamster ATP7A, all clustered within the N- and C-terminal cytosolic domains, C- and N-terminal phosphorylation sites, overview) [Veldhuis 2009b]
Subunits in Cricetulus griseus: peptide mapping and identification of putative Cu-responsive peptides, overview [Veldhuis 2009b]
Names used in Cricetulus griseus: ATP7A [Veldhuis 2009b]; copper transporting P-type ATPase [Veldhuis 2009b]; Cu-translocating P-type ATPase [Veldhuis 2009b]

Protein in Rubrivivax gelatinosus: gene ctpA [Hassani 2010]; copA (L0EKJ4) [Liotenberg 2015]
Natural substrates and products in Rubrivivax gelatinosus: ATP + H2O + Cu2+/in -> ADP + phosphate + Cu2+/out [Hassani 2010]
Metals and ions in Rubrivivax gelatinosus: Mg2+ (required) [Hassani 2010]
Function in Rubrivivax gelatinosus: physiological function (the enzyme is involved only in the cbb3 assembly. CtpA is likely a copper transporter that supplies copper-requiring proteins in the membrane with this metal. Although CtpA shares significant sequence homologies with the homeostasis copper efflux P1B-type ATPases including the bacterial CopA and the human ATP7A and ATP7B, disruption of ctpA did not result in any sensitivity to excess copper. Thus, CtpA is not crucial for copper tolerance but is involved in the assembly of membrane and periplasmic copper enzymes in this bacterium) [Hassani 2010]; physiological function (in a CopA deficient mutant under aerobiosis, the chlorophyll biosynthesis pathway is affected by excess copper resulting in a substantial decrease of the photosystem. Under low copper concentrations, the mutant accumulates protochlorophyllide. Increase of copper concentration leads to a complete lack of chlorophyll synthesis) [Liotenberg 2015]
Variants in Rubrivivax gelatinosus: ctpA disruption mutants show a drastic decrease in both cbb3 and caa3 oxidase activities. Inactivation of ctpA results also in a decrease in the amount of the nitrous oxide reductase, NosZ. This pleiotropic phenotype can be partially rescued by excess copper in the medium [Hassani 2010]
Names used in Rubrivivax gelatinosus: copper-translocating P-type ATPase [Hassani 2010]; CtpA [Hassani 2010]; CopA [Liotenberg 2015]

Protein in Penicillium janthinellum: PcpA (A7X9R7) (gene pcpA) [Lai 2009]
Natural substrates and products in Penicillium janthinellum: ATP + H2O + Cu2+/in -> ADP + phosphate + Cu2+/out [Lai 2009]
Cofactors in Penicillium janthinellum: ATP [Lai 2009]
Source tissue in Penicillium janthinellum: conidium [Lai 2009]
Variants in Penicillium janthinellum: gene pcpA silencing using RNA interference in strain GXCR leads to reduced PcpA activity and increased sensitivity of the mutant organism to Cu2+, Cd2+, Fe2+, and Ag+ compared to the wild-type, phenotype, overview [Lai 2009]
Subunits in Penicillium janthinellum: PcpA comtains a heavy-metal-associated domain, a P-type ATPase domain, and a haloacid dehalogenase-like hydrolase domain [Lai 2009]
Cloning in Penicillium janthinellum: gene pcpA, cDNA and amino acid sequence determination and analysis, quantitative real-time PCR expression analysis and sequence comparison, overview [Lai 2009]
Names used in Penicillium janthinellum: copper-transporting P-type ATPase [Lai 2009]; CtpA [Lai 2009]; PcpA [Lai 2009]

Protein in Bradyrhizobium japonicum / Rhodobacter capsulatus: gene ctpA or ccoI [Hassani 2010]
Natural substrates and products in Bradyrhizobium japonicum / Rhodobacter capsulatus: ATP + H2O + Cu2+/in -> ADP + phosphate + Cu2+/out [Hassani 2010]
Metals and ions in Bradyrhizobium japonicum / Rhodobacter capsulatus: Mg2+ (required) [Hassani 2010]
Function in Bradyrhizobium japonicum / Rhodobacter capsulatus: physiological function (the enzyme is involved in the cbb3 assembly and in cbb3 oxidase biogenesis) [Hassani 2010]
Localisation in Bradyrhizobium japonicum / Rhodobacter capsulatus: inner membrane [Hassani 2010]
Names used in Bradyrhizobium japonicum / Rhodobacter capsulatus: CcoI [Hassani 2010]; copper-translocating P-type ATPase [Hassani 2010]; copper-translocating P1B-type ATPase [Hassani 2010]; CtpA [Hassani 2010]

Protein in Botrytis cinerea: gene BcCcc2, BC1G_10836 [Saitoh 2010]
Natural substrates and products in Botrytis cinerea: ATP + H2O + Cu2+/in -> ADP + phosphate + Cu2+/out [Saitoh 2010]
Cofactors in Botrytis cinerea: ATP [Saitoh 2010]
Function in Botrytis cinerea: physiological function (Botrytis cinerea requires copper-containing proteins for infection of hosts, i.e. a large number of plant species, including many commercially important vegetables, fruits, and ornamentals. In the absence of the copper-transporting ATPase BcCCC2, these proteins are inactive) [Saitoh 2010]
Source tissue in Botrytis cinerea: mycelium [Saitoh 2010]
Variants in Botrytis cinerea: generation of gene BcCcc2 null mutants DELTABcCcc2, which show severely affected melanization, conidiation and the formation of sclerotia, phenotypes, overview. DELTABcCcc2 mutants are defective in infection of hosts through wounds [Saitoh 2010]
Cloning in Botrytis cinerea: gene BcCcc2, DNA and amino acid sequence determination and analysis, phylogenetic analysis [Saitoh 2010]
Names used in Botrytis cinerea: BcCCC2 [Saitoh 2010]; copper-transporting ATPase [Saitoh 2010]

Protein in Glycine max: HMA8 (A7ISW5) [Bernal 2007]
Specific activity in Glycine max: immunoblot analysis and immunofluorescence labelling, electron microscopy immunogold labelling applied for subcompartmental localization [Bernal 2007]
Localisation in Glycine max: chloroplast [Bernal 2007]; thylakoid membrane (heterogeneous distribution, small clusters) [Bernal 2007]
Source tissue in Glycine max: leaf [Bernal 2007]
Molecular weight in Glycine max: apparent mass of around 180-200 kDa in chloroplast and thylakoid membrane preparations [Bernal 2007]
Names used in Glycine max: GmHMA8 protein [Bernal 2007]

Protein in Bipolaris maydis: gene CCC2 [Saitoh 2009]
Natural substrates and products in Bipolaris maydis: ATP + H2O + Cu2+/in -> ADP + phosphate + Cu2+/out [Saitoh 2009]
Cofactors in Bipolaris maydis: ATP [Saitoh 2009]
Variants in Bipolaris maydis: construction of mutants with reduced heavy metal resistance, overview [Saitoh 2009]
Cloning in Bipolaris maydis: gene CCC", DNA and amino acid sequence determination and analysis, phylogenetic analysis [Saitoh 2009]
Names used in Bipolaris maydis: Ccc2 [Saitoh 2009]; copper-transporting ATPase [Saitoh 2009]

Protein in Cricetinae: studied in [Petris 1996]
Substrates and products in Cricetinae: ATP + H2O + Cu2+/in -> ADP + phosphate + Cu2+/out [Petris 1996]
Localisation in Cricetinae: Golgi apparatus (the enzyme is predominantly localized to the Golgi apparatus of cells, the enzyme continuously recycles between the Golgi and the plasma membrane, and elevated copper shifts the steady-state distribution from the Golgi to the plasma membrane) [Petris 1996]; membrane (the enzyme continuously recycles between the Golgi and the plasma membrane, and elevated copper shifts the steady-state distribution from the Golgi to the plasma membrane) [Petris 1996]
Source tissue in Cricetinae: CHO cell (copper-resistant CHO cells which overexpress the enzyme) [Petris 1996]

Protein in Synechococcus sp.: PCC7942 [Kanamaru 1994]; studied in [Kanamura 1993]
Natural substrates and products in Synechococcus sp.: ATP + H2O + Cu2+/in -> ADP + phosphate + Cu2+/out (enzyme is regulated in response to the change in concentrations of external metals, namely copper and silver, may be involved in copper-homeostasis crucial to the photosynthetic thylakoid function) [Kanamaru 1994]
Substrates and products in Synechococcus sp.: ATP + H2O + Cu2+/in -> ADP + phosphate + Cu2+/out [Kanamaru 1994]
Localisation in Synechococcus sp.: membrane (mainly located in the thylakoid membrane) [Kanamaru 1994]

Protein in Plasmodium falciparum: studied in [Rasoloson 2004]
Substrates and products in Plasmodium falciparum: ATP + H2O + Cu2+/in <=> ADP + phosphate + Cu2+/out [Rasoloson 2004]
Source tissue in Plasmodium falciparum: trophozoite [Rasoloson 2004]
Molecular weight in Plasmodium falciparum: 298600 Da (calculated from amino acid sequence) [Rasoloson 2004]
Cloning in Plasmodium falciparum: expression in Escherichia coli of the metal binding domain [Rasoloson 2004]

Protein in Synechococcus sp. PCC 7942: PCC7942 [Kanamaru 1994]; studied in [Kanamura 1993]
Natural substrates and products in Synechococcus sp. PCC 7942: ATP + H2O + Cu2+/in -> ADP + phosphate + Cu2+/out (enzyme is regulated in response to the change in concentrations of external metals, namely copper and silver, may be involved in copper-homeostasis crucial to the photosynthetic thylakoid function) [Kanamaru 1994]
Substrates and products in Synechococcus sp. PCC 7942: ATP + H2O + Cu2+/in -> ADP + phosphate + Cu2+/out [Kanamaru 1994]

Protein in Salmonella enterica subsp. enterica serovar Typhimurium: A0A0H3NA56 [Osman 2013]
Function in Salmonella enterica subsp. enterica serovar Typhimurium: physiological function (either of P1B-type ATPases, CopA or GolT, is needed to activate periplasmic Cu,Zn-superoxide dismutase. A CopA/GolT double mutant accumulates inactive Cu,Zn-superoxide dismutase which can be activated by copper-supplementation in vitro. In contrast, either single ATPase mutant accumulates fully active Cu,Zn-superoxide dismutase) [Osman 2013]
Names used in Salmonella enterica subsp. enterica serovar Typhimurium: CopA [Osman 2013]; GolT [Osman 2013]

Protein in Caenorhabditis elegans: studied in [Wakabayashi 1998]
Substrates and products in Caenorhabditis elegans: ATP + H2O + Cu2+/in -> ADP + phosphate + Cu2+/out [Wakabayashi 1998]
Source tissue in Caenorhabditis elegans: pharyngeal muscle [Wakabayashi 1998]

Protein in Lotus corniculatus: studied in [Bernal 2007]
Localisation in Lotus corniculatus: chloroplast (immunoblot analysis) [Bernal 2007]
Source tissue in Lotus corniculatus: leaf [Bernal 2007]

Protein in Saccharomyces cerevisiae BY4741 / Saccharomyces cerevisiae YPH499: studied in [Morin 2009]
Natural substrates and products in Saccharomyces cerevisiae BY4741 / Saccharomyces cerevisiae YPH499: ATP + H2O + Cu2+/in -> ADP + phosphate + Cu2+/out (the Ccc2 N-terminus encloses two copper-binding domains, M1 and M2, in vivo Atx1-M1 or Atx1-M2 interactions activate Ccc2. Dual role for the Ccc2 N-terminus, namely to receive copper from Atx1 and to convey copper to another domain of Ccc2, overview) [Morin 2009]; enzymatic cycle of Ccc2: the ATPase binds Cu(I) at its transport site, a step which induces a conformational change and phosphorylation from ATP. The energy is used to open the transport site on the other side of the membrane and to release Cu(I) into the TGN lumen, the aspartyl-phosphate bound is hydrolyzed [Morin 2009]

Protein in Plasmodium berghei: studied in [Kenthirapalan 2014]
Function in Plasmodium berghei: physiological function (a loss-of-function mutant line shows no apparent defect in in vivo blood stage growth. Parasite transmission through the mosquito vector is severely affected, but not entirely abolished. Male and female gametocytes are abundant in mutant parasites, but activation of male microgametes and exflagellation are strongly impaired. This defect can be mimicked by addition of the copper chelator neocuproine to wild-type gametocytes. Female fertility is also severely abrogated) [Kenthirapalan 2014]
Names used in Plasmodium berghei: CuTP [Kenthirapalan 2014]

Protein in Bipolaris maydis HITO7711: gene CCC2 [Saitoh 2009]
Natural substrates and products in Bipolaris maydis HITO7711: ATP + H2O + Cu2+/in -> ADP + phosphate + Cu2+/out [Saitoh 2009]

Protein in Saccharomyces cerevisiae BJ2168: gene CCC2 [Luoma 2010]
Natural substrates and products in Saccharomyces cerevisiae BJ2168: ATP + H2O + Cu2+/in -> ADP + phosphate + Cu2+/out [Luoma 2010]

Protein in Penicillium janthinellum GXCR: PcpA (A7X9R7) (gene pcpA) [Lai 2009]
Natural substrates and products in Penicillium janthinellum GXCR: ATP + H2O + Cu2+/in -> ADP + phosphate + Cu2+/out [Lai 2009]

Protein in Botrytis cinerea HYOGO11: gene BcCcc2, BC1G_10836 [Saitoh 2010]
Natural substrates and products in Botrytis cinerea HYOGO11: ATP + H2O + Cu2+/in -> ADP + phosphate + Cu2+/out [Saitoh 2010]

Organism in unnamed organism: PCC7942 [Kanamura 1993]

Protein in Rubrivivax gelatinosus S1: copA (L0EKJ4) [Liotenberg 2015]

Protein in Salmonella enterica subsp. enterica serovar Typhimurium SL1344: A0A0H3NA56 [Osman 2013]

References:
[Petris 1996] Petris, M.J.; Mercer, J.F.B.; Culvenor, J.G.; Lockhart, P.; Gleeson, P.AS.; Camakaris, J. Ligand-regulated transport of the Menkes copper P-type ATPase efflux pump from the Golgi apparatus to the plasma membrane: a novel mechanism of regulated trafficking (1996), EMBO J., 15, 6084-6095.
[Kanamaru 1994] Kanamaru, K.; Kashiwagi, S.; Mizuno, T. A copper-transporting P-type ATPase found in the thylakoid membrane of the cyanobacterium Synechococcus species PCC7942 (1994), Mol. Microbiol., 13, 369-377.
[Wakabayashi 1998] Wakabayashi, T.; Nakamura, N.; Sambongi, Y.; Wada, Y.; Oka, T.; Futai, M. Identification of the copper chaperone, CUC-1, in Caenorhabditis elegans: tissue-expression with the copper transporting ATPase, CUA-1 (1998), FEBS Lett., 440, 141-146.
[Kanamura 1993] Kanamura, K.; Kashiwagi, S.; Mizuno, T. The cyanobacterium, Synechococcus sp. PCC7942, possesses two distinct genes encoding cation-transporting P-type ATPase (1993), FEBS Lett., 330, 99-104.
[Rasoloson 2004] Rasoloson, D.; Shi, L.; Chong, C.R.; Kafsack, B.F.; Sullivan, D.J. Copper pathways in Plasmodium falciparum infected erythrocytes indicate an efflux role for the copper P-ATPase (2004), Biochem. J., 381, 803-811.
[Burke 2008] Burke, R.; Commons, E.; Camakaris, J. Expression and localisation of the essential copper transporter DmATP7 in Drosophila neuronal and intestinal tissues (2008), Int. J. Biochem. Cell Biol., 40, 1850-1860.
[Chintalapati 2008] Chintalapati, S.; Al Kurdi, R.; van Scheltinga, A.C.; Kuehlbrandt, W. Membrane structure of CtrA3, a copper-transporting P-type-ATPase from Aquifex aeolicus (2008), J. Mol. Biol., 378, 581-595.
[Bernal 2007] Bernal, M.; Testillano, P.S.; Alfonso, M.; del Carmen Risueno, M.; Picorel, R.; Yruela, I. Identification and subcellular localization of the soybean copper P1B-ATPase GmHMA8 transporter (2007), J. Struct. Biol., 158, 46-58.
[Saitoh 2009] Saitoh, Y.; Izumitsu, K.; Tanaka, C. Phylogenetic analysis of heavy-metal ATPases in fungi and characterization of the copper-transporting ATPase of Cochliobolus heterostrophus (2009), Mycol. Res., 113, 737-745.
[Morin 2009] Morin, I.; Gudin, S.; Mintz, E.; Cuillel, M. Dissecting the role of the N-terminal metal-binding domains in activating the yeast copper ATPase in vivo (2009), FEBS J., 276, 4483-4495.
[Luoma 2010] Luoma, L.M.; Deeb, T.M.; Macintyre, G.; Cox, D.W. Functional analysis of mutations in the ATP loop of the Wilson disease copper transporter, ATP7B (2010), Hum. Mutat., 31, 569-577.
[Veldhuis 2009b] Veldhuis, N.A.; Valova, V.A.; Gaeth, A.P.; Palstra, N.; Hannan, K.M.; Michell, B.J.; Kelly, L.E.; Jennings, I.; Kemp, B.E.; Pearson, R.B.; Robinson, P.J.; Camakaris, J. Phosphorylation regulates copper-responsive trafficking of the Menkes copper transporting P-type ATPase (2009), Int. J. Biochem. Cell Biol., 41, 2403-2412.
[Hassani 2010] Hassani, B.K.; Astier, C.; Nitschke, W.; Ouchane, S. CtpA, a copper-translocating P-type ATPase involved in the biogenesis of multiple copper-requiring enzymes (2010), J. Biol. Chem., 285, 19330-19337.
[Lai 2009] Lai, H.; Sun, C.; Tang, H.; Fan, X.; Ma, Y.; Li, Y. Functional characterization of the copper-transporting P-type ATPase gene of Penicillium janthinellum strain GXCR (2009), J. Microbiol., 47, 736-745.
[Saitoh 2010] Saitoh, Y.; Izumitsu, K.; Morita, A.; Tanaka, C. A copper-transporting ATPase BcCCC2 is necessary for pathogenicity of Botrytis cinerea (2010), Mol. Genet. Genomics, 284, 33-43.
[Southon 2010] Southon, A.; Palstra, N.; Veldhuis, N.; Gaeth, A.; Robin, C.; Burke, R.; Camakaris, J. Conservation of copper-transporting P(IB)-type ATPase function (2010), Biometals, 23, 681-694.
[Jayakanthan 2012] Jayakanthan, S.; Roberts, S.A.; Weichsel, A.; Argüello, J.M.;, McEvoy, M.M. Conformations of the apo-, substrate-bound and phosphate-bound ATP-binding domain of the Cu(II) ATPase CopB illustrate coupling of domain movement to the catalytic cycle (2012), Biosci. Rep., 32, 443-453.
[Völlmecke 2009] Völlmecke, C.; Kötting, C.; Gerwert, K.; Lübben, M. Spectroscopic investigation of the reaction mechanism of CopB-B, the catalytic fragment from an archaeal thermophilic ATP-driven heavy metal transporter (2009), FEBS J., 276, 6172-6186.
[Deigweiher 2004] Deigweiher, K.; Drell, T.L.; Prutsch, A.; Scheidig, A.J.; Luebben, M. Expression, isolation, and crystallization of the catalytic domain of CopB, a putative copper transporting ATPase from the thermoacidophilic archaeon Sulfolobus solfataricus (2004), J. Bioenerg. Biomembr., 36, 151-159.
[Mana-Capelli 2003] Mana-Capelli, S.; Mandal, A.K.; Argüello, J.M. Archaeoglobus fulgidus CopB is a thermophilic Cu2+-ATPase: functional role of its histidine-rich-N-terminal metal binding domain (2003), J. Biol. Chem., 278, 40534-40541.
[Lübben 2007] Lübben, M.; Güldenhaupt, J.; Zoltner, M.; Deigweiher, K.; Haebel, P.; Urbanke, C.; Scheidig, A.J. Sulfate acts as phosphate analog on the monomeric catalytic fragment of the CPx-ATPase CopB from Sulfolobus solfataricus (2007), J. Mol. Biol., 369, 368-385.
[Liotenberg 2015] Liotenberg, S.; Steunou, A.; Durand, A.; Bourbon, M.; Bollivar, D.; Hansson, M.; Astier, C.; Ouchane, S. Oxygen-dependent copper toxicity: Targets in the chlorophyll biosynthesis pathway identified in the copper efflux ATPase CopA deficient mutant (2015), Environ. Microbiol., 17, 1963-1976.
[Osman 2013] Osman, D.; Patterson, C.; Bailey, K.; Fisher, K.; Robinson, N.; Rigby, S.; Cavet, J. The copper supply pathway to a Salmonella Cu,Zn-superoxide dismutase (SodCII) involves P1B-type ATPase copper efflux and periplasmic CueP (2013), Mol. Microbiol., 87, 466-477.
[Kenthirapalan 2014] Kenthirapalan, S.; Waters, A.P.; Matuschewski, K.; Kooij, T.W. Copper-transporting ATPase is important for malaria parasite fertility (2014), Mol. Microbiol., 91, 315-325.